MNXR167385: reaction in the MetaNetX namespace

Reaction: hexadecanoyl-CoA + a 1-O-(1Z-alkenyl)-sn-glycero-3-phosphocholine = 1-O-(1Z)-alkenyl-2-hexadecanoyl-sn-glycero-3-phosphocholine + CoA
Not balanced or not checked.
Compounds:
- hexadecanoyl-CoA (MNXM1106160; chebi:57379), C37H62N7O17P3S, charge -4, SMILES CCCCCCCCCCCCCCCC(=O)SCCNC(=O)CCNC(=O)[C@H](O)C(C)(C)COP(=O)([O-])OP(=O)([O-])OC[C@H]1O[C@@H](N2C=NC3=C2N=CN=C3N)[C@H](O)[C@@H]1OP(=O)([O-])[O-]
- a 1-O-(1Z-alkenyl)-sn-glycero-3-phosphocholine (MNXM1107884; chebi:77287), C10H21NO6P*, charge 0, SMILES [*]/C=C\OC[C@@H](O)COP(=O)([O-])OCC[N+](C)(C)C
- 1-O-(1Z)-alkenyl-2-hexadecanoyl-sn-glycero-3-phosphocholine (MNXM146816; chebi:77304), C26H51NO7P*, charge 0, SMILES [*]/C=C\OC[C@H](COP(=O)([O-])OCC[N+](C)(C)C)OC(=O)CCCCCCCCCCCCCCC
- CoA (MNXM727276; chebi:57287), C21H32N7O16P3S, charge -4, SMILES CC(C)(COP(=O)([O-])OP(=O)([O-])OC[C@H]1O[C@@H](N2C=NC3=C2N=CN=C3N)[C@H](O)[C@@H]1OP(=O)([O-])[O-])[C@@H](O)C(=O)NCCC(=O)NCCS

The same reaction in each source database:
- Rhea 37819: a 1-O-(1Z-alkenyl)-sn-glycero-3-phosphocholine + hexadecanoyl-CoA = 1-O-(1Z)-alkenyl-2-hexadecanoyl-sn-glycero-3-phosphocholine + CoA
